Reactions and enzymes of one metabolic pathway
-  (EC 1.23.5): diadinoxanthin + L-ascorbate = diatoxanthin + dehydroascorbate + H2O
   note: natural substrates
   ids: MetaCyc RXN-19200
-  (EC 1.14.13): diatoxanthin + dioxygen + NADPH + H+ = diadinoxanthin + NADP+ + H2O
   note: A flavoprotein (FAD) that is active under conditions of low light. Along with |FRAME: RXN-13185 "EC 1.10.99.3, violaxanthin de-epoxidase"|, this enzyme forms part of the |FRAME: PWY-5945 "xanthophyll (or violaxanthin) cycle"|, which is involved in protecting the plant against damage by excess light. It will also epoxidize lutein in some higher-plant species.; natural substrates
   ids: MetaCyc RXN-19202
Gene names in square brackets are Swiss-Prot proteins with that EC number.

Pathway: diadinoxanthin and diatoxanthin interconversion (MetaCyc pathway; reactions matched in BKMS-react)